A lipid-related gene of Arabidopsis thaliana (LIPID MAPS Proteome Database).

Disruption Phenotype: Reduced cuticular wax load on the stem surface and in silique walls, with altered cuticular lipid composition (especially C29 alkane) associated with diffuse cuticular layer structure. {ECO:0000269 PubMed:22891199}.
Function: Lipid transfer protein that, together with LTPG1, binds to lipids and functions as a component of the cuticular lipid export machinery that performs extensive export of intracellular lipids (e.g. C29 alkane) from epidermal cells to the surface to build the cuticular wax layer and silique walls. {ECO:0000269 PubMed:22891199}.
Ptm: O-glycosylated on hydroxyprolines; noncontiguous hydroxylproline residues are glycosylated with arabinogalactan. {ECO:0000250}.
Similarity: Belongs to the plant LTP family. {ECO:0000305}.
Subcellular Location: Cell membrane {ECO:0000269 PubMed:22891199}; Lipid-anchor, GPI-anchor {ECO:0000269 PubMed:22891199}. Note=Targeted to the plasma membrane via the vesicular trafficking system.
Tissue Specificity: Up-regulated in the epidermis of top stems. Expressed in roots, seedlings, leaves, stems, buds, flower and silique walls. {ECO:0000269 PubMed:16299169, ECO:0000269 PubMed:22891199}.
GO function: lipid binding (ISS)
GO process: cuticle development (IMP); lipid transport (ISS)
GO component: anchored component of membrane (TAS); anchored component of plasma membrane (IDA); plasma membrane (ISS)
Domains: Bifunctional inhibitor/plant lipid transfer protein/seed storage helical domain

This is AT3G43720, non-specific lipid transfer protein GPI-anchored 2 (Arabidopsis thaliana).